# kallikrein 11
KEGG ortholog K09620
Symbol: KLK11, PRSS20
EC: 3.4.21.-

## Functional classification
KEGG Orthology (KO) > Brite Hierarchies > Protein families: metabolism > Peptidases and inhibitors
Peptidases and inhibitors > Serine peptidases > Family S1: chymotrypsin family

## Genes in model organisms
Homo sapiens (human): KLK11
Mus musculus (house mouse): Klk11
Rattus norvegicus (rat): Klk11

## References
Luo LY et al. Purification and characterization of human kallikrein 11, a candidate prostate and ovarian cancer biomarker, from seminal plasma. Clin Cancer Res 12:742-50 (2006) PMID:16467084
